Hippo signaling pathway which was achieved by DAVID pathway analysis
Quantitative Analysis of Ubiquitinated Proteins in Human Pituitary and Pituitary Adenoma Tissues. Shehua Qian, et al. Front Endocrinol (Lausanne). 2019;10:328. PMC6540463, Figure 4

The Hippo signaling pathway which was achieved by DAVID pathway analysis. The ubiquitinated subunits are shown by red stars.

Automatic matches of the figure's words to Homo sapiens gene names (unchecked): PATJ, AMOT, PALS1, AREG, AFP, ID2, MYC, APC
